NUS1 (SGD:S000002352)
Organism: Saccharomyces cerevisiae S288C
Type: Gene Ontology causal activity model

Annotated activities:
- NUS1 acts in glycoprotein biosynthetic process [mutant phenotype: PMID 16943325]
- NUS1 acts in dolichyl monophosphate biosynthetic process [direct assay: PMID 25066056]
Other statements:
- NUS1 (contributes to ditrans,polycis-polyprenyl diphosphate synthase [(2E,6E)-farnesyl diphosphate specific] activity) [direct assay: PMID 25066056]
- NUS1 (located in endoplasmic reticulum) [direct assay: PMID 11086160]
- NUS1 (located in lipid droplet) [high throughput direct assay: PMID 24390141]
- NUS1 (located in nuclear envelope) [high throughput direct assay: PMID 14690591]
- NUS1 (part of dehydrodolichyl diphosphate synthase complex) [direct assay: PMID 25066056]